FOXD4 (Homo sapiens): relations recorded in Comparative Toxicogenomics Database

FOXD4 is affected by 3,3',4,4',5-pentachlorobiphenyl [PMID 23146750]; BKM120 [PMID 36139627]; N(alpha)-methyl-L-tryptophan [PMID 31054353]; aflatoxin B1 [PMID 27153756]; aristolochic acid A [PMID 33212167]; calcitriol [PMID 21592394]; cisplatin [PMID 27392435]; rotenone [PMID 29955902]; sotorasib [PMID 36139627]; testosterone [PMID 21592394]; trametinib [PMID 36139627]; valproic acid [PMID 29154799].